Pathway: tetrahydrofolate interconversion
Organism: Dechloromonas aromatica (strain RCB)

Class: One-carbon metabolism

Member: Bifunctional protein FolD, gene folD (Daro_0448), UniProt Q47IX6, EC 1.5.1.5, 3.5.4.9
  (6R)-5,10-methylene-5,6,7,8-tetrahydrofolate + NADP(+) = (6R)-5,10-methenyltetrahydrofolate + NADPH [RHEA:22812]
  (6R)-5,10-methenyltetrahydrofolate + H2O = (6R)-10-formyltetrahydrofolate + H(+) [RHEA:23700]
  Evidence for the pathway: by sequence model
Member: Serine hydroxymethyltransferase, gene glyA (Daro_0603), UniProt Q47IH1, EC 2.1.2.1
  (6R)-5,10-methylene-5,6,7,8-tetrahydrofolate + glycine + H2O = (6S)-5,6,7,8-tetrahydrofolate + L-serine [RHEA:15481]
  Cofactors: pyridoxal 5'-phosphate
  Location: Cytoplasm
  Evidence for the pathway: by sequence model
